UAP1
Organism: Homo sapiens

Complexes listed under this subunit:
1. UAP1 x2 [PDB; PDB:1jvd, PDB:1jv3, PDB:6z2f, PDB:1jvg, PDB:1jv1]